Reaction: NADP+ + (S)-4-Phenyl-2-butanol <-> H+ + NADPH + Benzylacetone (SABIO-RK)

Thermoanaerobacter ethanolicus: alcohol dehydrogenase (NADP+) (EC 1.1.1.2), P77990. Source: A Thermoanaerobacter ethanolicus secondary alcohol dehydrogenase mutant derivative highly active and stereoselective on phenylacetone and benzylacetone (PMID 17283007).
  Benzylacetone + NADPH + H+ => NADP+ + (S)-4-Phenyl-2-butanol; concentration(Benzylacetone) 5e-05 to 0.005 M, Vmax 0.0007483 ± 4.667e-05 mol s^-1 g^-1, Vmax/Km(Benzylacetone) 0.003 l g^-1 s^-1, concentration(NADPH) 0.0004 M, Km(Benzylacetone) 0.00025 ± 2e-05 M